Caption: The urea and tricarboxylic acid (TCA)-cycles. Arginine is synthesized via the urea cycle. Carbamoyl phosphate reacts with ornithine to generate citrulline. Addition of aspartate to citrulline creates L-argininosuccinate. ATP is cleaved to AMP and pyrophosphate to drive this reaction forward. Arginine is cleaved off of L-argininosuccinate by the enzyme encoded by argH and can be used for protein synthesis. Hydrolysis of arginine generates ornithine and urea. Fumarate is the other product of the ArgH-catalyzed reaction and can be used in the TCA-cycle. Acetyl-CoA derived from pyruvate and other catabolic pathways enters the TCA-cycle. The acetyl group condenses with four-carbon oxaloacetate to produce citrate. Citrate rearranges to isocitrate, which is decarboxylated and forms NADH + H+ by transferring 2H+ + 2e−. 2-Oxoglutarate is decarboxylated and transfers 2H+ + 2e− to form NADH + H+, while incorporating CoA to form succinyl-CoA. Succinate forms fumarate by transferring 2H+ + 2e− resulting in FADH2. Water is incorporated, and oxaloacetate is formed when 2H+ + 2e− are transferred to form NADH + H+. The pathway marked in green highlights the proposed model for NADH reoxidation (Arnon-Buchanan cycle).
Paper: Enzymes Catalyzing the TCA- and Urea Cycle Influence the Matrix Composition of Biofilms Formed by Methicillin-Resistant Staphylococcus aureus USA300. Sarah De Backer, et al. Microorganisms. 2018 Dec;6(4):113. PMC6313315, F1
Pathway figure: The urea and tricarboxylic acid (TCA)-cycles
